EC 1.1.1.251: galactitol-1-phosphate 5-dehydrogenase (BRENDA)
Reaction: galactitol 1-phosphate + NAD+ = D-tagatose 6-phosphate + NADH + H+
Class: Oxidoreductases > Acting on the CH-OH group of donors > With NAD+ or NADP+ as acceptor
Synonyms: galactitol-1-phosphate dehydrogenase (Escherichia coli strain EC3132 gene gatD), Gat1P-specific NAD-dependent dehydrogenase, GatD, Genbank X79837-derived protein, GPDH, NAD-dependent Gat1P-dehydrogenase
BRENDA pathways: degradation of sugar alcohols
KEGG pathways: Galactose metabolism
MetaCyc pathways: galactitol degradation

Nobelmann, B.; Lengeler, J.W. Sequence of the gat operon for galactitol utilization from a wild-type strain EC3132 of Escherichia coli (1995), Biochim. Biophys. Acta, 1262, 69-72.
Organisms: Escherichia coli, Escherichia coli EC3132
Substrates and products: Galactitol-1-phosphate + NAD+ -> L-Tagatose 6-phosphate + NADH [Escherichia coli, Escherichia coli EC3132]
Subunits: x * 37422, calculation from nucleotide sequence [Escherichia coli]
Molecular weight: 37422 Da (x * 37422, calculation from nucleotide sequence) [Escherichia coli]

Nobelmann, B.; Lengeler, J.W. Molecular analysis of the gat genes from Escherichia coli and of their roles in galactitol transport and metabolism (1996), J. Bacteriol., 178, 6790-6795.
Organisms: Escherichia coli, Escherichia coli K12 JWL194BN
Protein: K12 JWL194BN [Escherichia coli, Escherichia coli K12 JWL194BN]
Natural substrates and products: Galactitol-1-phosphate + NAD+ -> L-Tagatose 6-phosphate + NADH (enzyme is involved in the galactitol metabolism) [Escherichia coli, Escherichia coli K12 JWL194BN]
Substrates and products: Galactitol-1-phosphate + NAD+ -> L-Tagatose 6-phosphate + NADH [Escherichia coli, Escherichia coli K12 JWL194BN]
Subunits: x * 37422, calculation from nucleotide sequence [Escherichia coli]
Molecular weight: 37422 Da (x * 37422, calculation from nucleotide sequence) [Escherichia coli]
Cloning: gat genes isolated from the wild-type isolate Escherichia coli EC3132 and cloned on a 7.8-kbp PstI DNA fragment, catD codes for EC 1.1.1.251 [Escherichia coli]

Benavente, R.; Esteban-Torres, M.; Kohring, G.W.; Cortes-Cabrera, A.; Sanchez-Murcia, P.A.; Gago, F.; Acebron, I.; de las Rivas, B.; Munoz, R.; Mancheno, J.M. Enantioselective oxidation of galactitol 1-phosphate by galactitol-1-phosphate 5-dehydrogenase from Escherichia coli (2015), Acta Crystallogr. Sect. D, 71, 1540-1554.
Organisms: Escherichia coli
Protein: gatD (P0A9S3)
Cofactors: NAD+
Metals and ions: Zn2+ (structure shows a pentacoordinated zinc ion in complex with a polyol)
Crystal structure: structures of open state with Zn2+ in the catalytic site and of the closed state in complex with the polyols Tris and glycerol, respectively. The closed state reveals no bound cofactor. The glycerol binding mode reveals a pentacoordinated zinc ion in complex with a polyol and also a strong hydrogen bond between the primary hydroxyl group and the conserved Glu144
Names used: GatD; GPDH

Razali, S.; Sarah Diana, P.; Shamsir, M.; Mahadi, N.; Mohd Illias, R. Substrate and cofactor binding interaction studies of galactitol-1-phosphate 5-dehydrogenase from Peptoclostridium difficile (2016), J. Teknol., 78, 199-210.
Organisms: Clostridioides difficile, Clostridioides difficile CD196
Protein: A0A0H3N4Z0 [Clostridioides difficile, Clostridioides difficile CD196]
Crystal structure: modeling of structure and docking analysis of substrate, Zn2+ and NAD+. Cys 37, His 58, Glu 59, Glu 142 residues form an active site pocket similar to known GPDH. A catalytic Zn2+-binding domain and a cofactor NAD+-binding domain with strong hydrogen bonding contacts with the substrate and the cofactor are identified [Clostridioides difficile]
Names used: GatD [Clostridioides difficile]